Pathway figure: Response of Human Osteoblast to n-HA/PEEK—Quantitative Proteomic Study of Bio-effects of Nano-Hydroxyapatite Composite
Paper: Response of Human Osteoblast to n-HA/PEEK—Quantitative Proteomic Study of Bio-effects of Nano-Hydroxyapatite Composite. Minzhi Zhao, et al. Sci Rep. 2016;6:22832. PMC4783780, F8
Possible Homo sapiens genes, matched automatically to the figure's text: RGS1, RGS10, ADCY2, ADCY7, RGS2, RGS11, ADCY3, RGS3, RGS14, ADCY4, ADCY9, CA1, RGS4, RGS16, RGS17, ADRA1A, ADRB1, RGS6, RGS18, ADRB2, RGS7, RGS19, CHRM3, CACNA1S, ADRB3, RGS20, PRKACA, RGS9, LSS, YWHAB, SFN, YWHAQ, KCNJ3, YWHAE, CAMK2G, KCNJ5, YWHAH, YWHAZ, PLCB3, YWHAG, CAMK2D, KCNB1, PKIA, CALM2, PKIB, CALM3, PKIG, CASQ2, ITPR2, AMN, CALR, ITPR3, GNB1, GNB4, RYR2, ARRB1, GNB2, RYR3, ARRB2, GNB3, ATP2A2, FKBP1A, ATP2A3, GNGT1, GNG7, GNG2, GNG8, PRKD1, PLN, GNG3, GNG11, NATP, GNG4, GNG12, GNG5, GNG13, NACA, CACNB1, FXYD2, CACNB3, C2, GJA1, GJB1, GJB2, GJA4, GJA10, GJB3, GJB4, GJB5, GJB6

Caption: Each box represents a protein, within which is the symbol of the gene which encodes the protein. Arrows show the process of the pathway. Red: up-regulated more than 2.0-fold; Fuchsia: up-regulated between 1.5- and 2.0-fold; light blue: down-regulated between 1.5- and 2.0-fold; dark blue: down-regulated more than 2.0-fold; gray: no sense in expression change; blank: not detected in this study.
